Ortholog: 7,8-dihydropterin-6-yl-methyl-4-(beta-D-ribofuranosyl)aminobenzene 5'-phosphate synthase
KEGG ortholog K06897
EC: 2.5.1.105

Reactions catalysed:
  6-Hydroxymethyl-7,8-dihydropterin diphosphate + 4-(beta-D-Ribofuranosyl)aniline 5'-phosphate <=> N-[(7,8-Dihydropterin-6-yl)methyl]-4-(beta-D-ribofuranosyl)aniline 5'-phosphate + Diphosphate (R10339)

Pathways:
  Folate biosynthesis (map00790)
  Biosynthesis of cofactors (map01240)

Functional classification:
  Enzymes > 2. Transferases > 2.5  Transferring alkyl or aryl groups, other than methyl groups > 2.5.1  Transferring alkyl or aryl groups, other than methyl groups (only sub-subclass identified to date) > 2.5.1.105  7,8-dihydropterin-6-yl-methyl-4-(beta-D-ribofuranosyl)aminobenzene 5'-phosphate synthase

Cross-references:
  COG: COG1237

References:
  Xu H et al. Identifying two ancient enzymes in Archaea using predicted secondary structure alignment. Nat Struct Biol 6:750-4 (1999) doi:10.1038/11525
